The 2,6-Bis(benzimidazol-2-yl)pyridine and benzene Anion Carrier (BBP/B-AC) Family (TC 2.B.24)
============================================================

Transporter Classification Database family. Class 2: Electrochemical Potential-driven Transporters; subclass 2.B: Nonribosomally synthesized porters.

2,6-Bis(benzimidazol-2-yl)pyridine exhibits potent anionophoric activity via processes of both Cl-/NO3- antiport and H+/Cl- symport. By contrast, its corresponding N-methylated analog exhibits negligible activity, revealing the importance of the imidazolyl-NH group in the anion-transport process (Peng et al. 2016). A series of 1,3-bis(benzimidazol-2-yl)benzene (m-Bimbe) derivatives also exhibit excellent performance as transmembrane anion carriers with anticancer activity. The transport efficiency of m-Bimbe and its derivatives was optimized by adding a strong electron-withdrawing nitro group at the 5-position of the central phenyl subunits to enhance CH-anion interactions (Yu et al. 2018). The 5-nitrated derivatives having nitro or trifluoromethyl groups at the benzimidazoloyl rings exhibit 2400- and 1700-fold enhanced anionophoric activity with EC50 values as low as 36 and 50nM, respectively. These compounds disturb cellular homeostasis of chloride anions, modify the intracellular pH and induce the basification of acidic organelles. Most of this series of m-Bimbe derivatives exhibit cytotoxicity toward tested human solid tumor cell lines, and the 5-nitrated derivative bearing trifluoromethyl groups at the benzimidazoloyl ring is the most active with an IC50 value in the low micromolar range (Yu et al. 2018).